signal recognition particle receptor FtsY cell division protein FtsY (ftsY, PA0373)

Organism: Pseudomonas aeruginosa PAO1
Location: Cytoplasmic
General function: SRP-dependent cotranslational protein targeting to membrane, obsolete GTP catabolic process
Specific function: GTP binding

Gene Ontology
Function: GTP binding
Process: SRP-dependent cotranslational protein targeting to membrane; obsolete GTP catabolic process